A KEGG module

## Reaction steps
1. L-Tryptophan => Tryptamine. L-Tryptophan <=> Tryptamine + CO2 (R00685, EC 4.1.1.105, 4.1.1.28); catalysed by aromatic-L-amino-acid/L-tryptophan decarboxylase (DDC, TDC, K01593). Genes: human DDC; Arabidopsis AAS.
2. Tryptamine => Serotonin. Tryptamine + [Reduced NADPH---hemoprotein reductase] + Oxygen <=> Serotonin + [Oxidized NADPH---hemoprotein reductase] + H2O (R12659, EC 1.14.14.186, 1.14.-.-); catalysed by tryptamine 5-hydroxylase (CYP71P1, K24541).
3. Serotonin => N-Acetylserotonin. Acetyl-CoA + Serotonin <=> CoA + N-Acetylserotonin (R02911, EC 2.3.1.87); catalysed by aralkylamine N-acetyltransferase (SNAT, K22450). Genes: Arabidopsis AT1G26220, NSI.
4. N-Acetylserotonin => Melatonin. S-Adenosyl-L-methionine + N-Acetylserotonin <=> S-Adenosyl-L-homocysteine + Melatonin (R03130, EC 2.1.1.4); catalysed by caffeic acid 3-O-methyltransferase / acetylserotonin O-methyltransferase / flavone 3'-O-methyltransferase (COMT, K13066), acetylserotonin O-methyltransferase, plant (ASMT, K22588). Genes: Arabidopsis OMT1, AT4G35150, AT4G35160.

## Required orthologs, block by block
1. aromatic-L-amino-acid/L-tryptophan decarboxylase (DDC, TDC, K01593)
2. tryptamine 5-hydroxylase (CYP71P1, K24541)
3. aralkylamine N-acetyltransferase (SNAT, K22450)
4. acetylserotonin O-methyltransferase, plant (ASMT, K22588) or acetylserotonin O-methyltransferase (MTS1, K29202) or caffeic acid 3-O-methyltransferase / acetylserotonin O-methyltransferase / flavone 3'-O-methyltransferase (COMT, K13066)

## Logical definition
K01593 K24541 K22450 (K22588,K29202,K13066)

The module described above: Melatonin biosynthesis, plants, tryptophan => serotonin => melatonin
KEGG module M00936
Class: Pathway modules > Amino acid metabolism > Aromatic amino acid metabolism

## Pathways
Tryptophan metabolism (map00380)
Metabolic pathways (map01100)
Biosynthesis of secondary metabolites (map01110)

## References
Back K et al. Melatonin biosynthesis in plants: multiple pathways catalyze tryptophan to melatonin in the cytoplasm or chloroplasts. J Pineal Res 61:426-437 (2016) doi:10.1111/jpi.12364
